Category: Agammaglobulinemia
Organism: Homo sapiens
Source: DisGeNet, disease

Members (9):
- BLNK, BTK, CD19, CD79A, CD79B, IGHM, IGLL1, LRRC8A, TCF3